Relations of Homo sapiens FHOD1 in PhosphoSitePlus, through Pathway Commons

FHOD1 has its phosphorylation controlled by MAPK1 [PMID 18088087, 18220336, 18669648, 18691976, 19276368, 19413330 and 14 more]; MAPK3 [PMID 18088087, 18220336, 18669648, 18691976, 19276368, 19413330 and 14 more]; PRKG1 [PMID 15051728, 18239683, 21106951, 23882029]; ROCK1 [PMID 15051728, 18239683, 21106951, 21712546, 22673903, 23882029 and 1 more]; SRC [PMID 24331927].